4-Aminobutanoyl-CoA (cpd01810) in ModelSEED biochemistry

formula C25H40N8O17P3S, charge -3, mass 850.0; SMILES CC(C)(COP(=O)([O-])OP(=O)([O-])OC[C@H]1O[C@@H](n2cnc3c(N)ncnc32)[C@H](O)[C@@H]1OP(=O)([O-])[O-])[C@@H](O)C(=O)NCCC(=O)NCCSC(=O)CCC[NH3+]; InChIKey HHFBTTVZSVBPFP-CITAKDKDSA-K

Synonyms: 3'-phosphonatoadenosine 5'-{3-[(3R)-4-{[3-({2-[(4-azaniumylbutanoyl)sulfanyl]ethyl}amino)-3-oxopropyl]amino}-3-hydroxy-2,2-dimethyl-4-oxobutyl] diphosphate}; 4-aminobutanoyl-CoA trianion; 4-aminobutanoyl-coenzyme A(3-)

KEGG C02801; MetaCyc 4-AMINOBUTANOYL-COA; ChEBI 57352

Formed in:
- H2O + 4-Acetamidobutanoyl-CoA <=> Acetate + 4-Aminobutanoyl-CoA (rxn02847, EC 3.5.1.51)
Consumed in:
- H2O + 4-Aminobutanoyl-CoA => CoA + H+ + GABA (rxn57608)